iY75_1357: Folate Metabolism
Organism: Escherichia coli str. K-12 substr. W3110
9 reactions and 10 genes.

- Glycolaldehyde + H2O + NAD+ → Glycolate + 2 H+ + NADH in the cytosol. Glycolaldehyde dehydrogenase (EC 1.2.1.21), encoded by Y7U_RS07435.
- ATP + Formate + 5,6,7,8-Tetrahydrofolate → 10-Formyltetrahydrofolate + ADP + Phosphate in the cytosol. Formate-tetrahydrofolate ligase (EC 6.3.4.3), no gene assigned.
- 10-Formyltetrahydrofolate + H2O → Formate + H+ + 5,6,7,8-Tetrahydrofolate in the cytosol. Formyltetrahydrofolate deformylase (EC 3.5.1.10), encoded by Y7U_RS06435.
- Glycine + NAD+ + 5,6,7,8-Tetrahydrofolate → CO2 + 5,10-Methylenetetrahydrofolate + NADH + Ammonium in the cytosol. Glycine Cleavage System (EC 1.4.4.2, 1.8.1.4, 2.1.2.10), encoded by Y7U_RS15085 and Y7U_RS15080 and gcvT and Y7U_RS00590.
- 5,10-Methylenetetrahydrofolate + NADP+ ⇌ 5,10-Methenyltetrahydrofolate + NADPH in the cytosol. Methylenetetrahydrofolate dehydrogenase (NADP) (EC 1.5.1.5), encoded by Y7U_RS02710.
- H2O + 5,10-Methenyltetrahydrofolate ⇌ 10-Formyltetrahydrofolate + H+ in the cytosol. Methenyltetrahydrofolate cyclohydrolase (EC 3.5.4.9, 1.5.1.15), encoded by Y7U_RS02710.
- H2O + 5,10-Methenyltetrahydrofolate → 5-Formyltetrahydrofolate + H+ in the cytosol. Tetrahydrofolate aminomethyltransferase (EC 2.1.2.10), encoded by Y7U_RS13295.
- 5-Formyltetrahydrofolate + H+ → H2O + 5,10-Methenyltetrahydrofolate in the cytosol. Aminomethyltransferase (EC 2.1.2.10), encoded by Y7U_RS15120.
- 2 H+ + 5,10-Methylenetetrahydrofolate + NADH → 5-Methyltetrahydrofolate + NAD+ in the cytosol. 5,10-methylenetetrahydrofolate reductase (NADH) (EC 1.5.1.20), encoded by metF.

Genes: Y7U_RS15120, Y7U_RS06435, Y7U_RS15085, Y7U_RS15080, gcvT, Y7U_RS00590, Y7U_RS07435, Y7U_RS02710, metF, Y7U_RS13295